PLCB1-PARD3-PARD6A complex

Organism: Homo sapiens

Subunits
Partitioning defective 3 homolog (PARD3, UniProt Q8TEW0). Adapter protein involved in asymmetrical cell division and cell polarization processes. Seems to play a central role in the formation of epithelial tight junctions. Targets the phosphatase PTEN to cell junctions. Association with PARD6B may prevent the interaction of PARD3 with F11R/JAM1, thereby preventing tight junction assembly. The PARD6-PARD3 complex links GTP-bound Rho small GTPases to atypical protein kinase C proteins. Required for establishment of neuronal polarity and normal axon formation in cultured hippocampal neurons
Partitioning defective 6 homolog alpha (PARD6A, UniProt Q9NPB6). Adapter protein involved in asymmetrical cell division and cell polarization processes. Probably involved in the formation of epithelial tight junctions. Association with PARD3 may prevent the interaction of PARD3 with F11R/JAM1, thereby preventing tight junction assembly. The PARD6-PARD3 complex links GTP-bound Rho small GTPases to atypical protein kinase C proteins
1-phosphatidylinositol 4,5-bisphosphate phosphodiesterase beta-1 (PLCB1, UniProt Q9NQ66), EC 3.1.4.11. The production of the second messenger molecules diacylglycerol (DAG) and inositol 1,4,5-trisphosphate (IP3) is mediated by activated phosphatidylinositol-specific phospholipase C enzymes.